EC 4.2.1.11: phosphopyruvate hydratase (part 2 of 2)

Other names: 2-phosphoglycerate dehydratase; enolase
Class: Lyases (EC 4.-.-.-) > Carbon-oxygen lyases (EC 4.2.-.-) > Hydro-lyases (EC 4.2.1.-)
Reaction catalysed:
- (2R)-2-phosphoglycerate = phosphoenolpyruvate + H2O
Rhea reactions: (2R)-2-phosphoglycerate = phosphoenolpyruvate + H2O (RHEA:10164)
Comments:
- Also acts on 3-phospho-D-erythronate.
Cofactors recorded on its proteins: Mg(2+) (914)
Pathways recorded on its proteins:
- Carbohydrate degradation; glycolysis; pyruvate from D-glyceraldehyde 3-phosphate (920)

- Magnetococcus marinus (strain ATCC BAA-1437 / JCM 17883 / MC-1): eno (A0L7X8)
- Malacoplasma penetrans (strain HF-2) (Mycoplasma penetrans): eno (Q8EW32)
- Mannheimia succiniciproducens (strain KCTC 0769BP / MBEL55E): eno (Q65VZ7)
- Maricaulis maris (strain MCS10) (Caulobacter maris): eno (Q0APT2)
- Maridesulfovibrio salexigens (strain ATCC 14822 / DSM 2638 / NCIMB 8403 / VKM B-1763) (Desulfovibrio salexigens): eno (C6BSL8)
- Marinobacter nauticus (strain ATCC 700491 / DSM 11845 / VT8) (Marinobacter aquaeolei): eno (A1TZ48)
- Marinomonas sp. (strain MWYL1): eno (A6VUU9)
- Mastigamoeba balamuthi (Phreatamoeba balamuthi): ENOL (Q9U615)
- Mesembryanthemum crystallinum (Common ice plant) (Cryophytum crystallinum): PGH1 (Q43130)
- Mesocricetus auratus (Golden hamster): ENO1 (P86210)
- Mesomycoplasma hyopneumoniae (strain 232) (Mycoplasma hyopneumoniae): eno (Q601S2)
- Mesomycoplasma hyopneumoniae (strain 7448) (Mycoplasma hyopneumoniae): eno (Q4A8B5)
- Mesomycoplasma hyopneumoniae (strain J / ATCC 25934 / NCTC 10110) (Mycoplasma hyopneumoniae): eno (Q4AA88)
- Mesomycoplasma hyorhinis (strain HUB-1) (Mycoplasma hyorhinis): eno (P0DXB0)
- Mesoplasma florum (strain ATCC 33453 / NBRC 100688 / NCTC 11704 / L1) (Acholeplasma florum): eno (Q6F0Z7)
- Mesorhizobium japonicum (strain LMG 29417 / CECT 9101 / MAFF 303099) (Mesorhizobium loti (strain MAFF 303099)): eno (Q98MZ3)
- Metallosphaera sedula (strain ATCC 51363 / DSM 5348 / JCM 9185 / NBRC 15509 / TH2): eno (A4YHC1)
- Metamycoplasma arthritidis (strain 158L3-1) (Mycoplasma arthritidis): eno (B3PNH6)
- Methanocaldococcus jannaschii (strain ATCC 43067 / DSM 2661 / JAL-1 / JCM 10045 / NBRC 100440) (Methanococcus jannaschii): eno (Q60173)
- Methanocella arvoryzae (strain DSM 22066 / NBRC 105507 / MRE50): eno (Q0W8C9)
- Methanococcoides burtonii (strain DSM 6242 / NBRC 107633 / OCM 468 / ACE-M): eno (Q12VE5)
- Methanococcus aeolicus (strain ATCC BAA-1280 / DSM 17508 / OCM 812 / Nankai-3): eno (A6UUM2)
- Methanococcus maripaludis (strain C5 / ATCC BAA-1333): eno (A4FZA6)
- Methanococcus maripaludis (strain C7 / ATCC BAA-1331): eno (A6VJ31)
- Methanococcus maripaludis (strain DSM 14266 / JCM 13030 / NBRC 101832 / S2 / LL): eno (Q6M075)
- Methanococcus vannielii (strain ATCC 35089 / DSM 1224 / JCM 13029 / OCM 148 / SB): eno (A6US08)
- Methanocorpusculum labreanum (strain ATCC 43576 / DSM 4855 / Z): eno (A2SSV1)
- Methanopyrus kandleri (strain AV19 / DSM 6324 / JCM 9639 / NBRC 100938): eno (Q8TUV6)
- Methanosarcina acetivorans (strain ATCC 35395 / DSM 2834 / JCM 12185 / C2A): eno (Q8TQ79)
- Methanosarcina barkeri (strain Fusaro / DSM 804): eno (Q468E2)
- Methanosarcina mazei (strain ATCC BAA-159 / DSM 3647 / Goe1 / Go1 / JCM 11833 / OCM 88) (Methanosarcina frisia): eno (Q8PT81)
- Methanosphaera stadtmanae (strain ATCC 43021 / DSM 3091 / JCM 11832 / MCB-3): eno (Q2NG02)
- Methanospirillum hungatei JF-1 (strain ATCC 27890 / DSM 864 / NBRC 100397 / JF-1): eno1 (Q2FQL9), eno2 (Q2FLB5), eno3 (Q2FTN3)
- Methanothermobacter thermautotrophicus (strain ATCC 29096 / DSM 1053 / JCM 10044 / NBRC 100330 / Delta H) (Methanobacterium thermoautotrophicum): eno (O26149)
- Methanothrix thermoacetophila (strain DSM 6194 / JCM 14653 / NBRC 101360 / PT) (Methanosaeta thermophila): eno (A0B7E8)
- Methylibium petroleiphilum (strain ATCC BAA-1232 / LMG 22953 / PM1): eno (A2SJR2)
- Methylobacillus flagellatus (strain ATCC 51484 / DSM 6875 / VKM B-1610 / KT): eno (Q1H011)
- Methylobacterium radiotolerans (strain ATCC 27329 / DSM 1819 / JCM 2831 / NBRC 15690 / NCIMB 10815 / 0-1): eno (B1LZU6)
- Methylocella silvestris (strain DSM 15510 / CIP 108128 / LMG 27833 / NCIMB 13906 / BL2): eno (B8EJT3)
- Methylococcus capsulatus (strain ATCC 33009 / NCIMB 11132 / Bath): eno1 (Q606T2), eno2 (Q604M4)
- Methylorubrum extorquens (strain CM4 / NCIMB 13688) (Methylobacterium extorquens): eno (B7KRB4)
- Methylorubrum extorquens (strain PA1) (Methylobacterium extorquens): eno (A9W6G9)
- Methylorubrum populi (strain ATCC BAA-705 / NCIMB 13946 / BJ001) (Methylobacterium populi): eno (B1ZEJ8)
- Micrococcus luteus (strain ATCC 4698 / DSM 20030 / JCM 1464 / CCM 169 / CCUG 5858 / IAM 1056 / NBRC 3333 / NCIMB 9278 / NCTC 2665 / VKM Ac-2230) (Micrococcus lysodeikticus): eno (C5C987)
- Microcystis aeruginosa (strain NIES-843 / IAM M-2473): eno (B0JMP6)
- Moorella thermoacetica (strain ATCC 39073 / JCM 9320): eno (Q2RLT8)
- Mus musculus (Mouse): Eno4 (Q8C042), Eno1 (P17182), Eno3 (P21550), Eno2 (P17183)
- Mycobacterium avium (strain 104): eno (A0QBX4)
- Mycobacterium bovis (strain ATCC BAA-935 / AF2122/97): eno (Q7U0U6)
- Mycobacterium bovis (strain BCG / Pasteur 1173P2): eno (A1KHG1)
- Mycobacterium bovis (strain BCG / Tokyo 172 / ATCC 35737 / TMC 1019): eno (C1AM14)
- Mycobacterium leprae (strain TN): eno (Q9CD42)
- Mycobacterium marinum (strain ATCC BAA-535 / M): eno (B2HDI5)
- Mycobacterium sp. (strain JLS): eno (A3Q5F7)
- Mycobacterium sp. (strain KMS): eno (A1UL09)
- Mycobacterium sp. (strain MCS): eno (Q1B439)
- Mycobacterium tuberculosis (strain ATCC 25177 / H37Ra): eno (A5U166)
- Mycobacterium tuberculosis (strain ATCC 25618 / H37Rv): eno (P9WNL1)
- Mycobacterium tuberculosis (strain CDC 1551 / Oshkosh): eno (P9WNL0)
- Mycobacterium tuberculosis (strain F11): eno (A1QQ97)
- Mycobacterium ulcerans (strain Agy99): eno (A0PW55)
- Mycobacteroides abscessus (strain ATCC 19977 / DSM 44196 / CCUG 20993 / CIP 104536 / JCM 13569 / NCTC 13031 / TMC 1543 / L948) (Mycobacterium abscessus): eno (B1MKG1)
- Mycolicibacterium gilvum (strain PYR-GCK) (Mycobacterium gilvum (strain PYR-GCK)): eno (A4T6L5)
- Mycolicibacterium paratuberculosis (strain ATCC BAA-968 / K-10) (Mycobacterium paratuberculosis): eno (Q741U7)
- Mycolicibacterium smegmatis (strain ATCC 700084 / mc(2)155) (Mycobacterium smegmatis): eno (A0R3B8)
- Mycolicibacterium vanbaalenii (strain DSM 7251 / JCM 13017 / BCRC 16820 / KCTC 9966 / NRRL B-24157 / PYR-1) (Mycobacterium vanbaalenii): eno (A1TEE4)
- Mycoplasma capricolum subsp. capricolum (strain California kid / ATCC 27343 / NCTC 10154): eno (Q2SSR3)
- Mycoplasma mobile (strain ATCC 43663 / 163K / NCTC 11711) (Mesomycoplasma mobile): eno (Q6KIB0)
- Mycoplasma mycoides subsp. mycoides SC (strain CCUG 32753 / NCTC 10114 / PG1): eno (Q6MTZ2)
- Mycoplasmoides gallisepticum (strain R(low / passage 15 / clone 2)) (Mycoplasma gallisepticum): eno (Q7NAY0)
- Mycoplasmoides genitalium (strain ATCC 33530 / DSM 19775 / NCTC 10195 / G37) (Mycoplasma genitalium): eno (P47647)
- Mycoplasmoides pneumoniae (strain ATCC 29342 / M129 / Subtype 1) (Mycoplasma pneumoniae): eno (P75189)
- Mycoplasmopsis agalactiae (strain NCTC 10123 / CIP 59.7 / PG2) (Mycoplasma agalactiae): eno (A5IYA8)
- Mycoplasmopsis pulmonis (strain UAB CTIP) (Mycoplasma pulmonis): eno (Q98Q50)
- Mycoplasmopsis synoviae (strain 53) (Mycoplasma synoviae): eno (Q4A740)
- Myxococcus xanthus (strain DK1622): eno (Q1D401)
- Natranaerobius thermophilus (strain ATCC BAA-1301 / DSM 18059 / JW/NM-WN-LF): eno (B2A6Z1)
- Natronomonas pharaonis (strain ATCC 35678 / DSM 2160 / CIP 103997 / JCM 8858 / NBRC 14720 / NCIMB 2260 / Gabara) (Halobacterium pharaonis): eno (Q3IQT0)
- Nautilia profundicola (strain ATCC BAA-1463 / DSM 18972 / AmH): eno (B9L7U3)
- Neisseria gonorrhoeae (strain ATCC 700825 / FA 1090): eno (Q5F8Z2)
- Neisseria gonorrhoeae (strain NCCP11945): eno (B4RMD8)
- Neisseria meningitidis serogroup A / serotype 4A (strain DSM 15465 / Z2491): eno (Q9JU46)
- Neisseria meningitidis serogroup B (strain ATCC BAA-335 / MC58): eno (Q9JZ53)
- Neisseria meningitidis serogroup C (strain 053442): eno (A9LZL4)
- Neisseria meningitidis serogroup C / serotype 2a (strain ATCC 700532 / DSM 15464 / FAM18): eno (A1KUB6)
- Neocallimastix frontalis (Rumen fungus): P42894
- Neurospora crassa (strain ATCC 24698 / 74-OR23-1A / CBS 708.71 / DSM 1257 / FGSC 987): emp-7 (Q7RV85)
- Nitratidesulfovibrio vulgaris (strain ATCC 29579 / DSM 644 / CCUG 34227 / NCIMB 8303 / VKM B-1760 / Hildenborough) (Desulfovibrio vulgaris): eno (Q72F92)
- Nitratidesulfovibrio vulgaris (strain DP4) (Desulfovibrio vulgaris): eno (A1VGV5)
- Nitratidesulfovibrio vulgaris (strain DSM 19637 / Miyazaki F) (Desulfovibrio vulgaris): eno (O32513)
- Nitratiruptor sp. (strain SB155-2): eno (A6Q5K4)
- Nitrobacter hamburgensis (strain DSM 10229 / NCIMB 13809 / X14): eno (Q1QMI9)
- Nitrobacter winogradskyi (strain ATCC 25391 / DSM 10237 / CIP 104748 / NCIMB 11846 / Nb-255): eno (Q3SRK4)
- Nitrosococcus oceani (strain ATCC 19707 / BCRC 17464 / JCM 30415 / NCIMB 11848 / C-107): eno (Q3JCT1)
- Nitrosomonas europaea (strain ATCC 19718 / CIP 103999 / KCTC 2705 / NBRC 14298): eno (O85348)
- Nitrosomonas eutropha (strain DSM 101675 / C91 / Nm57): eno (Q0AD93)
- Nitrosospira multiformis (strain ATCC 25196 / NCIMB 11849 / C 71): eno (Q2Y9P0)
- Nocardia farcinica (strain IFM 10152): eno (Q5YQ30)
- Nocardioides sp. (strain ATCC BAA-499 / JS614): eno (A1SF66)
- Nostoc punctiforme (strain ATCC 29133 / PCC 73102): eno (B2J1R2)
- Nostoc sp. (strain PCC 7120 / SAG 25.82 / UTEX 2576): eno (Q8YRB0)
- Novosphingobium aromaticivorans (strain ATCC 700278 / DSM 12444 / CCUG 56034 / CIP 105152 / NBRC 16084 / F199): eno (Q2G662)
- Oceanobacillus iheyensis (strain DSM 14371 / CIP 107618 / JCM 11309 / KCTC 3954 / HTE831): eno (Q8ENP5)
- Oenococcus oeni (strain ATCC BAA-331 / PSU-1): eno (Q04DH2)
- Oleidesulfovibrio alaskensis (strain ATCC BAA-1058 / DSM 17464 / G20) (Desulfovibrio alaskensis): eno (Q316Q0)
- Onion yellows phytoplasma (strain OY-M): eno (Q6YQT9)
- Oryctolagus cuniculus (Rabbit): ENO3 (P25704)
- Oryza sativa subsp. japonica (Rice): ENO1 (Q42971)
- Paenarthrobacter aurescens (strain TC1): eno (A1R485)
- Paraburkholderia phymatum (strain DSM 17167 / CIP 108236 / LMG 21445 / STM815) (Burkholderia phymatum): eno (B2JIX0)
- Paraburkholderia phytofirmans (strain DSM 17436 / LMG 22146 / PsJN) (Burkholderia phytofirmans): eno (B2SXU9)
- Paraburkholderia xenovorans (strain LB400): eno (Q13X07)
- Paracidovorax citrulli (strain AAC00-1) (Acidovorax citrulli): eno (A1TLS5)
- Paracoccus denitrificans (strain Pd 1222): eno (A1B9D2)
- Parafrankia sp. (strain EAN1pec): eno (A8L149)
- Paramagnetospirillum magneticum (strain ATCC 700264 / AMB-1) (Magnetospirillum magneticum): eno (Q2W698)
- Parasynechococcus marenigrum (strain WH8102): eno (Q7U3T1)
- Parvibaculum lavamentivorans (strain DS-1 / DSM 13023 / NCIMB 13966): eno (A7HXW7)
- Pasteurella multocida (strain Pm70): eno (P57975)
- Pectobacterium atrosepticum (strain SCRI 1043 / ATCC BAA-672) (Erwinia carotovora subsp. atroseptica): eno (Q6D182)
- Pectobacterium carotovorum subsp. carotovorum (strain PC1): eno (C6DDJ5)
- Pediococcus pentosaceus (strain ATCC 25745 / CCUG 21536 / LMG 10740 / 183-1w): eno (Q03GW5)
- Pelagibacter ubique (strain HTCC1062): eno (Q4FM37)
- Pelobacter propionicus (strain DSM 2379 / NBRC 103807 / OttBd1): eno (A1APJ8)
- Pelodictyon phaeoclathratiforme (strain DSM 5477 / BU-1): eno (B4SGB2)
- Penicillium chrysogenum (Penicillium notatum): enoA (Q76KF9)
- Penicillium citrinum: enoA (Q96X46)
- Persephonella marina (strain DSM 14350 / EX-H1): eno (C0QRV6)
- Petrotoga mobilis (strain DSM 10674 / SJ95): eno (A9BIS7)
- Phenylobacterium zucineum (strain HLK1): eno (B4RBW1)
- Phocaeicola vulgatus (strain ATCC 8482 / DSM 1447 / JCM 5826 / CCUG 4940 / NBRC 14291 / NCTC 11154) (Bacteroides vulgatus): eno (A6L3M9)
- Photobacterium profundum (strain SS9): eno (Q6LMT1)
- Photorhabdus laumondii subsp. laumondii (strain DSM 15139 / CIP 105565 / TT01) (Photorhabdus luminescens subsp. laumondii): eno (Q7N835)
- Phytoplasma australiense: eno (B1V8R6)
- Picosynechococcus sp. (strain ATCC 27264 / PCC 7002 / PR-6) (Agmenellum quadruplicatum): eno (B1XLD0)
- Picrophilus torridus (strain ATCC 700027 / DSM 9790 / JCM 10055 / NBRC 100828 / KAW 2/3): eno (Q6KZN3)
- Plasmodium berghei (strain Anka): ENO (A0A509AQ68)
- Plasmodium falciparum: ENO (Q27727)
- Plasmodium falciparum (isolate 3D7): ENO (Q8IJN7)
- Plasmodium falciparum (isolate FCR-3 / Gambia): ENO (Q9UAL5)
- Plasmodium falciparum (isolate NF54): ENO (W7JLR6)
- Plasmodium yoelii yoelii: ENO (Q7RA60)
- Polaromonas naphthalenivorans (strain CJ2): eno (A1VLH1)
- Polaromonas sp. (strain JS666 / ATCC BAA-500): eno (Q128E4)
- Polynucleobacter asymbioticus (strain DSM 18221 / CIP 109841 / QLW-P1DMWA-1) (Polynucleobacter necessarius subsp. asymbioticus): eno (A4SXE9)
- Polynucleobacter necessarius subsp. necessarius (strain STIR1): eno (B1XUR8)
- Pongo abelii (Sumatran orangutan) (Pongo pygmaeus abelii): ENO1 (Q5R6Y1)
- Populus euphratica (Euphrates poplar): P84541
- Porphyromonas gingivalis (strain ATCC 33277 / DSM 20709 / CIP 103683 / JCM 12257 / NCTC 11834 / 2561): eno (B2RLL7)
- Porphyromonas gingivalis (strain ATCC BAA-308 / W83): eno (Q7MTV8)
- Prochlorococcus marinus (strain AS9601): eno (A2BP03)
- Prochlorococcus marinus (strain MIT 9211): eno (A9BDH2)
- Prochlorococcus marinus (strain MIT 9215): eno (A8G2L5)
- Prochlorococcus marinus (strain MIT 9301): eno (A3PAS6)
- Prochlorococcus marinus (strain MIT 9303): eno (A2CDE2)
- Prochlorococcus marinus (strain MIT 9312): eno (Q31CX3)
- Prochlorococcus marinus (strain MIT 9313): eno (Q7V483)
- Prochlorococcus marinus (strain MIT 9515): eno (A2BUI5)
- Prochlorococcus marinus (strain NATL1A): eno (A2C038)
- Prochlorococcus marinus (strain NATL2A): eno (Q46HG5)
- Prochlorococcus marinus (strain SARG / CCMP1375 / SS120): eno (Q7VDY0)
- Prochlorococcus marinus subsp. pastoris (strain CCMP1986 / NIES-2087 / MED4): eno (Q7V377)
- Prosthecochloris aestuarii (strain DSM 271 / SK 413): eno (B4S487)
- Proteus mirabilis (strain HI4320): eno (B4EUF7)
- Protochlamydia amoebophila (strain UWE25): eno (Q6MEY2)
- Pseudarthrobacter chlorophenolicus (strain ATCC 700700 / DSM 12829 / CIP 107037 / JCM 12360 / KCTC 9906 / NCIMB 13794 / A6) (Arthrobacter chlorophenolicus): eno (B8HEU5)
- Pseudoalteromonas atlantica (strain T6c / ATCC BAA-1087): eno (Q15QR6)
- Pseudoalteromonas translucida (strain TAC 125): eno (Q3IDM2)
- Pseudomonas aeruginosa (strain ATCC 15692 / DSM 22644 / CIP 104116 / JCM 14847 / LMG 12228 / 1C / PRS 101 / PAO1): eno (Q9HXZ5)
- Pseudomonas aeruginosa (strain LESB58): eno (B7V7V4)
- Pseudomonas aeruginosa (strain UCBPP-PA14): eno (Q02RA7)
- Pseudomonas entomophila (strain DSM 28517 / CCUG 61470 / CECT 7985 / L48): eno (Q1I646)
- Pseudomonas fluorescens (strain ATCC BAA-477 / NRRL B-23932 / Pf-5): eno (Q4KHF6)
- Pseudomonas fluorescens (strain Pf0-1): eno (Q3KH92)
- Pseudomonas paraeruginosa (strain DSM 24068 / PA7) (Pseudomonas aeruginosa (strain PA7)): eno (A6V1F3)
- Pseudomonas putida (strain ATCC 47054 / DSM 6125 / CFBP 8728 / NCIMB 11950 / KT2440): eno (Q88MF9)
- Pseudomonas putida (strain GB-1): eno (B0KSB9)
- Pseudomonas putida (strain W619): eno (B1JB38)
- Pseudomonas savastanoi pv. phaseolicola (strain 1448A / Race 6) (Pseudomonas syringae pv. phaseolicola (strain 1448A / Race 6)): eno (Q48F79)
- Pseudomonas syringae pv. syringae (strain B728a): eno1 (Q4ZWQ8), eno2 (Q4ZWE0)
- Pseudomonas syringae pv. tomato (strain ATCC BAA-871 / DC3000): eno1 (Q886M3), eno2 (Q87WD5)
- Psychrobacter arcticus (strain DSM 17307 / VKM B-2377 / 273-4): eno (Q4FR74)
- Psychrobacter cryohalolentis (strain ATCC BAA-1226 / DSM 17306 / VKM B-2378 / K5): eno (Q1Q9K6)
- Psychrobacter sp. (strain PRwf-1): eno (A5WG13)
- Psychromonas ingrahamii (strain DSM 17664 / CCUG 51855 / 37): eno (A1SSQ7)
- Pyrobaculum aerophilum (strain ATCC 51768 / DSM 7523 / JCM 9630 / CIP 104966 / NBRC 100827 / IM2): eno (Q8ZYE7)
- Pyrococcus abyssi (strain GE5 / Orsay): eno (Q9UXZ0)
- Pyrococcus furiosus (strain ATCC 43587 / DSM 3638 / JCM 8422 / Vc1): eno (Q8U477)
- Pyrococcus horikoshii (strain ATCC 700860 / DSM 12428 / JCM 9974 / NBRC 100139 / OT-3): eno (O59605)
- Python regius (Ball python) (Boa regia): Q9W7L0
- Ralstonia nicotianae (strain ATCC BAA-1114 / GMI1000) (Ralstonia solanacearum): eno (Q8Y0B5)
- Ralstonia pickettii (strain 12J): eno (B2U9C3)
- Rattus norvegicus (Rat): Eno1 (P04764), Eno3 (P15429), Eno2 (P07323)
- Rhizobium etli (strain ATCC 51251 / DSM 11541 / JCM 21823 / NBRC 15573 / CFN 42): eno (Q2K8W9)
- Rhizobium johnstonii (strain DSM 114642 / LMG 32736 / 3841) (Rhizobium leguminosarum bv. viciae): eno (Q1MH36)
- Rhizobium leguminosarum bv. trifolii (strain WSM2304): eno (B5ZNA1)
- Rhizobium meliloti (strain 1021) (Ensifer meliloti) (Sinorhizobium meliloti): eno (Q92Q98)
- Rhizobium rhizogenes (strain K84 / ATCC BAA-868) (Agrobacterium radiobacter): eno (B9JEY7)
- Rhizorhabdus wittichii (strain DSM 6014 / CCUG 31198 / JCM 15750 / NBRC 105917 / EY 4224 / RW1) (Sphingomonas wittichii): eno (A5V3E8)
- Rhodococcus erythropolis (strain PR4 / NBRC 100887): eno (C1A306)
- Rhodococcus jostii (strain RHA1): eno (Q0S4I1)
- Rhodococcus opacus (strain B4): eno (C1AY93)
- Rhodopirellula baltica (strain DSM 10527 / NCIMB 13988 / SH1): eno (Q7UIR2)
- Rhodopseudomonas palustris (strain ATCC BAA-98 / CGA009): eno (Q6N5U6)
- Rhodopseudomonas palustris (strain BisA53): eno (Q07ND9)
- Rhodopseudomonas palustris (strain BisB18): eno (Q215A2)
- Rhodopseudomonas palustris (strain BisB5): eno (Q136E5)
- Rhodopseudomonas palustris (strain HaA2): eno (Q2IWD0)
- Rhodopseudomonas palustris (strain TIE-1): eno (B3Q6L0)
- Rhodospirillum centenum (strain ATCC 51521 / SW): eno (B6IQ30)
- Rhodospirillum rubrum (strain ATCC 11170 / ATH 1.1.1 / DSM 467 / LMG 4362 / NCIMB 8255 / S1): eno (Q2RT60)
- Rhodotorula mucilaginosa (Yeast) (Rhodotorula rubra): ENO (Q870B9)
- Ricinus communis (Castor bean): P42896
- Rippkaea orientalis (strain PCC 8801 / RF-1) (Cyanothece sp. (strain PCC 8801)): eno (B7JW48)
- Roseiflexus castenholzii (strain DSM 13941 / HLO8): eno (A7NFI9)
- Roseiflexus sp. (strain RS-1): eno (A5V1W0)
- Roseobacter denitrificans (strain ATCC 33942 / OCh 114) (Erythrobacter sp. (strain OCh 114)) (Roseobacter denitrificans): eno (Q164E3)
- Rubrobacter xylanophilus (strain DSM 9941 / JCM 11954 / NBRC 16129 / PRD-1): eno (Q1AXJ9)
- Ruegeria pomeroyi (strain ATCC 700808 / DSM 15171 / DSS-3) (Silicibacter pomeroyi): eno (Q5LQL4)
- Ruegeria sp. (strain TM1040) (Silicibacter sp.): eno (Q1GI52)
- Ruminiclostridium cellulolyticum (strain ATCC 35319 / DSM 5812 / JCM 6584 / H10) (Clostridium cellulolyticum): eno (B8I4U1)
- Ruthia magnifica subsp. Calyptogena magnifica: eno (A1AW20)
- Saccharolobus islandicus (strain L.S.2.15 / Lassen #1) (Sulfolobus islandicus): eno (C3MPU0)
- Saccharolobus islandicus (strain M.14.25 / Kamchatka #1) (Sulfolobus islandicus): eno (C3MUV2)
- Saccharolobus islandicus (strain M.16.27) (Sulfolobus islandicus): eno (C3N5G6)
- Saccharolobus islandicus (strain M.16.4 / Kamchatka #3) (Sulfolobus islandicus): eno (C4KH32)
- Saccharolobus islandicus (strain Y.G.57.14 / Yellowstone #1) (Sulfolobus islandicus): eno (C3NE30)
- Saccharolobus islandicus (strain Y.N.15.51 / Yellowstone #2) (Sulfolobus islandicus): eno (C3NHN3)
- Saccharolobus solfataricus (strain ATCC 35092 / DSM 1617 / JCM 11322 / P2) (Sulfolobus solfataricus): eno (Q97ZJ3)
- Saccharomyces cerevisiae (strain ATCC 204508 / S288c) (Baker's yeast): ENO1 (P00924), ENO2 (P00925), ERR1 (P0CX10), ERR2 (P0CX11), ERR3 (P42222)
- Saccharophagus degradans (strain 2-40 / ATCC 43961 / DSM 17024): eno (Q21LC2)
- Saccharopolyspora erythraea (strain ATCC 11635 / DSM 40517 / JCM 4748 / NBRC 13426 / NCIMB 8594 / NRRL 2338): eno (A4F804)
- Salinibacter ruber (strain DSM 13855 / M31): eno (Q2S4F8)
- Salinispora arenicola (strain CNS-205): eno (A8M2Y3)
- Salinispora tropica (strain ATCC BAA-916 / DSM 44818 / JCM 13857 / NBRC 105044 / CNB-440): eno (A4X3B7)
- Salmo salar (Atlantic salmon): ENO3 (B5DGQ7)
- Salmonella agona (strain SL483): eno (B5F4N9)
- Salmonella arizonae (strain ATCC BAA-731 / CDC346-86 / RSK2980): eno (A9MF11)
- Salmonella choleraesuis (strain SC-B67): eno (Q57KH0)
- Salmonella dublin (strain CT_02021853): eno (B5FTU9)
- Salmonella enteritidis PT4 (strain P125109): eno (B5QW40)
- Salmonella gallinarum (strain 287/91 / NCTC 13346): eno (B5RDS5)
- Salmonella heidelberg (strain SL476): eno (B4TFZ1)
- Salmonella newport (strain SL254): eno (B4T483)
- Salmonella paratyphi A (strain AKU_12601): eno (B5BF02)
- Salmonella paratyphi A (strain ATCC 9150 / SARB42): eno (Q5PEH4)
- Salmonella paratyphi B (strain ATCC BAA-1250 / SPB7): eno (A9N2F4)
- Salmonella paratyphi C (strain RKS4594): eno (C0PXD5)
- Salmonella schwarzengrund (strain CVM19633): eno (B4TTY5)
- Salmonella typhi: eno (P64077)
- Salmonella typhimurium (strain LT2 / SGSC1412 / ATCC 700720): eno (P64076)
- Sceloporus undulatus (Eastern fence lizard) (Stellio undulatus): Q9W7L2
- Schistosoma japonicum (Blood fluke): ENO (P33676)
- Schistosoma mansoni (Blood fluke): ENO (Q27877)
- Schizosaccharomyces pombe (strain 972 / ATCC 24843) (Fission yeast): eno101 (P40370), eno102 (Q8NKC2)
- Serratia proteamaculans (strain 568): eno (A8G9W1)
- Shewanella amazonensis (strain ATCC BAA-1098 / SB2B): eno (A1S4D7)
- Shewanella baltica (strain OS155 / ATCC BAA-1091): eno (A3D795)
- Shewanella baltica (strain OS185): eno (A6WR28)
- Shewanella baltica (strain OS195): eno (A9KYH0)
- Shewanella baltica (strain OS223): eno (B8E8T1)
- Shewanella denitrificans (strain OS217 / ATCC BAA-1090 / DSM 15013): eno (Q12PZ4)
- Shewanella frigidimarina (strain NCIMB 400): eno (Q086B0)
- Shewanella halifaxensis (strain HAW-EB4): eno (B0TK04)
- Shewanella loihica (strain ATCC BAA-1088 / PV-4): eno (A3QC77)
- Shewanella oneidensis (strain ATCC 700550 / JCM 31522 / CIP 106686 / LMG 19005 / NCIMB 14063 / MR-1): eno (Q8EBR0)
- Shewanella pealeana (strain ATCC 700345 / ANG-SQ1): eno (A8H1S5)
- Shewanella piezotolerans (strain WP3 / JCM 13877): eno (B8CJP6)
- Shewanella putrefaciens (strain CN-32 / ATCC BAA-453): eno (A4Y943)
- Shewanella sediminis (strain HAW-EB3): eno (A8FSS8)
- Shewanella sp. (strain ANA-3): eno (A0KU82)
- Shewanella sp. (strain MR-4): eno (Q0HL72)
- Shewanella sp. (strain MR-7): eno (Q0HXH0)
- Shewanella sp. (strain W3-18-1): eno (A1RHF3)
- Shewanella woodyi (strain ATCC 51908 / MS32): eno (B1KPT6)
- Shigella boydii serotype 18 (strain CDC 3083-94 / BS512): eno (B2TZF4)
- Shigella boydii serotype 4 (strain Sb227): eno (Q31XL1)
- Shigella dysenteriae serotype 1 (strain Sd197): eno (Q32CD6)
- Shigella flexneri: eno (P0A6Q2)
- Shigella flexneri serotype 5b (strain 8401): eno (Q0T1P7)
- Shigella sonnei (strain Ss046): eno (Q3YY77)
- Shouchella clausii (strain KSM-K16) (Alkalihalobacillus clausii): eno (Q5WDK9)
- Sinorhizobium fredii (strain NBRC 101917 / NGR234): eno (C3MBJ9)
- Sinorhizobium medicae (strain WSM419) (Ensifer medicae): eno (A6U8E5)
- Sodalis glossinidius (strain morsitans): eno (Q2NVN7)
- Solanum lycopersicum (Tomato) (Lycopersicon esculentum): PGH1 (P26300)
- Solibacter usitatus (strain Ellin6076): eno (Q01YD1)
- Solidesulfovibrio magneticus (strain ATCC 700980 / DSM 13731 / RS-1) (Desulfovibrio magneticus): eno (C4XLR9)
- Sorangium cellulosum (strain So ce56) (Polyangium cellulosum (strain So ce56)): eno (A9FA52)
- Sphingopyxis alaskensis (strain DSM 13593 / LMG 18877 / RB2256) (Sphingomonas alaskensis): eno (Q1GVS8)
- Staphylococcus aureus: eno (O69174)
- Staphylococcus aureus (strain COL): eno (Q5HHP1)
- Staphylococcus aureus (strain JH1): eno (A6TZQ5)
- Staphylococcus aureus (strain JH9): eno (A5IQY0)
- Staphylococcus aureus (strain MRSA252): eno (Q6GIL4)
- Staphylococcus aureus (strain MSSA476): eno (Q6GB54)
- Staphylococcus aureus (strain MW2): eno (P64079)
- Staphylococcus aureus (strain Mu3 / ATCC 700698): eno (A7WZT2)
- Staphylococcus aureus (strain Mu50 / ATCC 700699): eno (P64078)
- Staphylococcus aureus (strain N315): eno (P99088)
- Staphylococcus aureus (strain NCTC 8325 / PS 47): eno (Q2G028)
- Staphylococcus aureus (strain Newman): eno (A6QF85)
- Staphylococcus aureus (strain USA300 / TCH1516): eno (A8Z1A4)
- Staphylococcus aureus (strain USA300): eno (Q2FIL7)
- Staphylococcus aureus (strain bovine RF122 / ET3-1): eno (Q2YSE8)
- Staphylococcus carnosus (strain TM300): eno (B9DJJ9)
- Staphylococcus epidermidis (strain ATCC 12228 / FDA PCI 1200): eno (Q8CPY3)
- Staphylococcus epidermidis (strain ATCC 35984 / DSM 28319 / BCRC 17069 / CCUG 31568 / BM 3577 / RP62A): eno (Q5HQV0)
- Staphylococcus haemolyticus (strain JCSC1435): eno (Q4L4K7)
- Staphylococcus saprophyticus subsp. saprophyticus (strain ATCC 15305 / DSM 20229 / NCIMB 8711 / NCTC 7292 / S-41): eno (Q49W03)
- Stenotrophomonas maltophilia (strain K279a): eno (B2FK88)
- Stenotrophomonas maltophilia (strain R551-3): eno (B4SR86)
- Streptococcus agalactiae: eno (Q8RP81)
- Streptococcus agalactiae serotype III (strain NEM316): eno (P64080)
- Streptococcus agalactiae serotype Ia (strain ATCC 27591 / A909 / CDC SS700): eno (Q3K2B2)
- Streptococcus agalactiae serotype V (strain ATCC BAA-611 / 2603 V/R): eno (P64081)
- Streptococcus equi subsp. equi (strain 4047): eno (C0M6K5)
- Streptococcus equi subsp. zooepidemicus (strain H70): eno (C0MH89)
- Streptococcus equi subsp. zooepidemicus (strain MGCS10565): eno (B4U2B8)
- Streptococcus gordonii (strain Challis / ATCC 35105 / BCRC 15272 / CH1 / DL1 / V288): eno (A8AY46)
- Streptococcus intermedius: eno (Q9XDS7)
- Streptococcus mutans serotype c (strain ATCC 700610 / UA159): eno (Q8DTS9)
- Streptococcus pneumoniae (strain 70585): eno (C1C7C0)
- Streptococcus pneumoniae (strain ATCC 700669 / Spain 23F-1): eno (B8ZPW9)
- Streptococcus pneumoniae (strain ATCC BAA-255 / R6): eno (Q8DPS0)
- Streptococcus pneumoniae (strain CGSP14): eno (B2IPX8)
- Streptococcus pneumoniae (strain Hungary19A-6): eno (B1IBR3)
- Streptococcus pneumoniae (strain JJA): eno (C1CEB3)
- Streptococcus pneumoniae (strain P1031): eno (C1CKJ0)
- Streptococcus pneumoniae (strain Taiwan19F-14): eno (C1CRM6)
- Streptococcus pneumoniae serotype 19F (strain G54): eno (B5E4P1)
- Streptococcus pneumoniae serotype 2 (strain D39 / NCTC 7466): eno (Q04KG2)
- Streptococcus pneumoniae serotype 4 (strain ATCC BAA-334 / TIGR4): eno (Q97QS2)
- Streptococcus pyogenes serotype M1: eno (P69949)
- Streptococcus pyogenes serotype M12 (strain MGAS2096): eno (Q1JCN8)
- Streptococcus pyogenes serotype M12 (strain MGAS9429): eno (Q1JML5)
- Streptococcus pyogenes serotype M18 (strain MGAS8232): eno (P69951)
- Streptococcus pyogenes serotype M2 (strain MGAS10270): eno (Q1JHQ6)
- Streptococcus pyogenes serotype M28 (strain MGAS6180): eno (Q48UF7)
- Streptococcus pyogenes serotype M3 (strain ATCC BAA-595 / MGAS315): eno (P0DA94)
- Streptococcus pyogenes serotype M3 (strain SSI-1): eno (P0DA95)
- Streptococcus pyogenes serotype M4 (strain MGAS10750): eno (Q1J7I5)
- Streptococcus pyogenes serotype M49 (strain NZ131): eno (B5XKM7)
- Streptococcus pyogenes serotype M5 (strain Manfredo): eno (A2RFE3)
- Streptococcus pyogenes serotype M6 (strain ATCC BAA-946 / MGAS10394): eno (Q5XD01)
- Streptococcus sanguinis (strain SK36): eno (A3CMA7)
- Streptococcus suis (strain 98HAH33): eno (A4W2T1)
- Streptococcus thermophilus: eno (O52191)
- Streptococcus thermophilus (strain ATCC BAA-250 / LMG 18311): eno (Q5M561)
- Streptococcus thermophilus (strain ATCC BAA-491 / LMD-9): eno (Q03LI0)
- Streptococcus thermophilus (strain CNRZ 1066): eno (Q5M0M5)
- Streptococcus uberis (strain ATCC BAA-854 / 0140J): eno (B9DRR9)
- Streptomyces avermitilis (strain ATCC 31267 / DSM 46492 / JCM 5070 / NBRC 14893 / NCIMB 12804 / NRRL 8165 / MA-4680): eno (Q82HH5)
- Streptomyces coelicolor (strain ATCC BAA-471 / A3(2) / M145): eno1 (Q9F2Q3), eno2 (Q9F3P9)
- Sulfolobus acidocaldarius (strain ATCC 33909 / DSM 639 / JCM 8929 / NBRC 15157 / NCIMB 11770): eno (Q4J920)
- Sulfurihydrogenibium sp. (strain YO3AOP1): eno (B2V9N8)
- Sulfurimonas denitrificans (strain ATCC 33889 / DSM 1251) (Thiomicrospira denitrificans (strain ATCC 33889 / DSM 1251)): eno (Q30P06)
- Sulfurisphaera tokodaii (strain DSM 16993 / JCM 10545 / NBRC 100140 / 7) (Sulfolobus tokodaii): eno (Q972B6)
- Sus scrofa (Pig): ENO3 (Q1KYT0)
- Symbiobacterium thermophilum (strain DSM 24528 / JCM 14929 / IAM 14863 / T): eno (Q67SV9)
- Synechococcus elongatus (strain ATCC 33912 / PCC 7942 / FACHB-805) (Anacystis nidulans R2): eno (Q31QJ8)
- Synechococcus sp. (strain ATCC 27144 / PCC 6301 / SAUG 1402/1) (Anacystis nidulans): eno (Q5N3P4)
- Synechococcus sp. (strain CC9311): eno (Q0I6K2)
- Synechococcus sp. (strain CC9605): eno (Q3AGS4)
- Synechococcus sp. (strain CC9902): eno (Q3AVW5)
- Synechococcus sp. (strain JA-2-3B'a(2-13)) (Cyanobacteria bacterium Yellowstone B-Prime): eno (Q2JIT3)
- Synechococcus sp. (strain JA-3-3Ab) (Cyanobacteria bacterium Yellowstone A-Prime): eno (Q2JRS2)
- Synechococcus sp. (strain WH7803): eno (A5GPE0)
- Synechocystis sp. (strain ATCC 27184 / PCC 6803 / Kazusa): eno (P77972)
- Syntrophobacter fumaroxidans (strain DSM 10017 / MPOB): eno (A0LEC9)
- Syntrophomonas wolfei subsp. wolfei (strain DSM 2245B / Goettingen): eno (Q0B080)
- Syntrophotalea carbinolica (strain DSM 2380 / NBRC 103641 / GraBd1) (Pelobacter carbinolicus): eno (Q3A578)
- Syntrophus aciditrophicus (strain SB): eno (Q2LR33)
- Thermoanaerobacter pseudethanolicus (strain ATCC 33223 / 39E) (Clostridium thermohydrosulfuricum): eno (B0K882)
- Thermoanaerobacter sp. (strain X514): eno (B0K6X6)
- Thermobifida fusca (strain YX): eno (Q47SV1)
- Thermococcus gammatolerans (strain DSM 15229 / JCM 11827 / EJ3): eno (C5A2S7)
- Thermococcus kodakarensis (strain ATCC BAA-918 / JCM 12380 / KOD1) (Pyrococcus kodakaraensis (strain KOD1)): eno (Q5JEV6)
- Thermococcus onnurineus (strain NA1): eno (B6YUB8)
- Thermoplasma acidophilum (strain ATCC 25905 / DSM 1728 / JCM 9062 / NBRC 15155 / AMRC-C165): eno (Q9HJT1)
- Thermoplasma volcanium (strain ATCC 51530 / DSM 4299 / JCM 9571 / NBRC 15438 / GSS1): eno (Q979Z9)
- Thermosipho africanus (strain TCF52B): eno (B7IFN4)
- Thermosipho melanesiensis (strain DSM 12029 / CIP 104789 / BI429): eno (A6LJF0)
- Thermosynechococcus vestitus (strain NIES-2133 / IAM M-273 / BP-1): eno (Q8DL40)
- Thermotoga maritima (strain ATCC 43589 / DSM 3109 / JCM 10099 / NBRC 100826 / MSB8): eno (P42848)
- Thermotoga neapolitana (strain ATCC 49049 / DSM 4359 / NBRC 107923 / NS-E): eno (B9KA91)
- Thermotoga petrophila (strain ATCC BAA-488 / DSM 13995 / JCM 10881 / RKU-1): eno (A5IIQ6)
- Thermotoga sp. (strain RQ2): eno (B1LCF4)
- Thermus thermophilus (strain ATCC 27634 / DSM 579 / HB8): eno (Q5SME1)
- Thermus thermophilus (strain ATCC BAA-163 / DSM 7039 / HB27): eno (Q72H85)
- Thioalkalivibrio sulfidiphilus (strain HL-EbGR7): eno (B8GQ75)
- Thiobacillus denitrificans (strain ATCC 25259 / T1): eno (Q3SL43)
- Thunnus albacares (Yellowfin tuna) (Neothunnus macropterus): ENO1 (I0J1J1), ENO3 (P86978)
- Tolumonas auensis (strain DSM 9187 / NBRC 110442 / TA 4): eno (C4LBR1)
- Toxoplasma gondii: ENO1 (Q9UAE6), ENO2 (Q9BPL7)
- Trachemys scripta elegans (Red-eared slider turtle) (Emys elegans): Q9W7L1
- Treponema denticola (strain ATCC 35405 / DSM 14222 / CIP 103919 / JCM 8153 / KCTC 15104): eno (Q73P50)
- Treponema pallidum (strain DSM 117211 / Nichols): eno (P74934)
- Treponema pallidum subsp. pallidum (strain SS14): eno (B2S455)
- Trichlorobacter lovleyi (strain ATCC BAA-1151 / DSM 17278 / SZ) (Geobacter lovleyi): eno (B3E2S8)
- Trichodesmium erythraeum (strain IMS101): eno (Q110V4)
- Trichormus variabilis (strain ATCC 29413 / PCC 7937) (Anabaena variabilis): eno (Q3M7B2)
- Tropheryma whipplei (strain TW08/27) (Whipple's bacillus): eno (Q83H73)
- Tropheryma whipplei (strain Twist) (Whipple's bacillus): eno (Q83FF7)
- Tuber borchii (White truffle): eno-1 (Q6W3C0)
- Ureaplasma parvum serovar 3 (strain ATCC 27815 / 27 / NCTC 11736): eno (B1AIH2)
- Ureaplasma parvum serovar 3 (strain ATCC 700970): eno (Q9PQV9)
- Ureaplasma urealyticum serovar 10 (strain ATCC 33699 / Western): eno (B5ZAZ0)
- Variovorax paradoxus (strain S110): eno (C5CSV6)
- Verminephrobacter eiseniae (strain EF01-2): eno (A1WL86)
- Verticillium dahliae (strain VdLs.17 / ATCC MYA-4575 / FGSC 10137) (Verticillium wilt): VDAG_03029 (G2X006)
- Vesicomyosocius okutanii subsp. Calyptogena okutanii (strain HA): eno (A5CX71)
- Vibrio cholerae serotype O1 (strain ATCC 39315 / El Tor Inaba N16961): eno (Q9KPC5)
- Vibrio cholerae serotype O1 (strain ATCC 39541 / Classical Ogawa 395 / O395): eno (A5F5I3)
- Vibrio cholerae serotype O1 (strain M66-2): eno (C3LQZ0)
- Vibrio parahaemolyticus serotype O3:K6 (strain RIMD 2210633): eno (Q87LQ0)
- Vibrio vulnificus (strain CMCP6): eno (Q8DC62)
- Vibrio vulnificus (strain YJ016): eno (Q7MHQ1)
- Wigglesworthia glossinidia brevipalpis: eno (Q8D2K1)
- Wolbachia pipientis subsp. Culex pipiens (strain wPip): eno (B3CNP3)
- Wolbachia pipientis wMel: eno (Q73HQ2)
- Wolbachia sp. subsp. Brugia malayi (strain TRS): eno (Q5GTG4)
- Wolbachia sp. subsp. Drosophila simulans (strain wRi): eno (C0R5N4)
- Wolinella succinogenes (strain ATCC 29543 / DSM 1740 / CCUG 13145 / JCM 31913 / LMG 7466 / NCTC 11488 / FDC 602W) (Vibrio succinogenes): eno (Q7M8Q0)
- Xanthobacter versatilis: eno (A7INB6)
- Xanthomonas campestris pv. campestris (strain 8004): eno (Q4UTP2)
- Xanthomonas campestris pv. campestris (strain ATCC 33913 / DSM 3586 / NCPPB 528 / LMG 568 / P 25): eno (Q8P9Z3)
- Xanthomonas campestris pv. campestris (strain B100): eno (B0RU05)
- Xanthomonas citri pv. citri (strain 306): eno (Q8PLS0)
- Xanthomonas euvesicatoria pv. vesicatoria (strain 85-10) (Xanthomonas campestris pv. vesicatoria): eno (Q3BUT0)
- Xanthomonas oryzae pv. oryzae (strain KACC10331 / KXO85): eno (Q5GYK4)
- Xanthomonas oryzae pv. oryzae (strain MAFF 311018): eno (Q2P1K8)
- Xanthomonas oryzae pv. oryzae (strain PXO99A): eno (B2SUA6)
- Xenopus laevis (African clawed frog): eno4 (A9UMP7), eno1 (P08734)
- Xenopus tropicalis (Western clawed frog) (Silurana tropicalis): eno4 (B0BM20)
- Xylella fastidiosa (strain 9a5c): eno (Q9PDT8)
- Xylella fastidiosa (strain M23): eno (B2I937)
- Xylella fastidiosa (strain Temecula1 / ATCC 700964): eno (Q87DY6)
- Yarrowia lipolytica (strain CLIB 122 / E 150) (Yeast) (Candida lipolytica): ENO (Q6C1F3)
- Yersinia enterocolitica serotype O:8 / biotype 1B (strain NCTC 13174 / 8081): eno (A1JJR4)
- Yersinia pestis: eno (Q8ZBN2)
- Yersinia pestis (strain Pestoides F): eno (A4TPY1)
- Yersinia pestis bv. Antiqua (strain Angola): eno (A9R1D1)
- Yersinia pestis bv. Antiqua (strain Antiqua): eno (Q1C3Y6)
- Yersinia pestis bv. Antiqua (strain Nepal516): eno (Q1CLT2)
- Yersinia pseudotuberculosis serotype I (strain IP32953): eno (Q66ED8)
- Yersinia pseudotuberculosis serotype IB (strain PB1/+): eno (B2K561)
- Yersinia pseudotuberculosis serotype O:1b (strain IP 31758): eno (A7FLZ5)
- Yersinia pseudotuberculosis serotype O:3 (strain YPIII): eno (B1JK09)
- Zea mays (Maize): ENO1 (P26301), ENO2 (P42895)
- Zymomonas mobilis subsp. mobilis (strain ATCC 31821 / ZM4 / CP4): eno (P33675)
